Caption: Proposed pathway.In this model, IGF-I peptide binds to IGF-IR to induce tyrosine autophosphorylation and phosphorylation of its adaptor protein Shc. Phosphorylated Shc then is associated with the Grb2-mSOS complex to activate p21/Ras, which leads to proliferation by activation of the Ras/Raf/MAPK pathway. The IGF-I and IGF-IR complex also autophosphorylates its docking protein IRS-I, which, in turn, activates the survival PI3K/AKT pathway. However, on the basis of our studies, this pathway appears not to be playing a major role in leiomyoma growth. IRS-I also may recruit Grb2, but it appears that the Shc-Grb2 pathway is the predominant activator of p21/Ras in IGF-IR signaling in UtLM cells and uterine leiomyoma tissue.
Paper: Differential Expression of Receptor Tyrosine Kinases (RTKs) and IGF-I Pathway Activation in Human Uterine Leiomyomas. Linda Yu, et al. Mol Med. 2008 May-Jun;14(5-6):264-275. PMC2215764, Figure 7
Pathway figure: Proposed pathway.In this model, IGF-I peptide binds to IGF-IR to induce tyrosine autophosphorylation and phosphorylation of its adaptor protein Shc
